MNXR158528: Very-Long-Chain Enoyl Coenzyme A Reductase

Reaction: (13Z,16Z)-docosadienoyl-CoA (MNXM1104537) + NADP(+) (MNXM5) = H(+) (MNXM1) + NADPH (MNXM738702) + Trans,Cis,Cis-2,13,16-Docasatrienoyl Coenzyme A (MNXM744591)
Mass and charge balanced.

The same reaction in each source database:
- BiGG HMR_2436 (Very-Long-Chain Enoyl Coenzyme A Reductase): Nicotinamide adenine dinucleotide phosphate + 13Z,16Z-Docosadienoyl Coenzyme A = H+ + Nicotinamide adenine dinucleotide phosphate - reduced + Trans,Cis,Cis-2,13,16-Docasatrienoyl Coenzyme A
